Pathway figure: Enzymes of the ubiquitylation cascade
Paper: Exploitation of the host cell ubiquitin machinery by microbial effector proteins. Yi-Han Lin, et al. J Cell Sci. 2017 Jun 15;130(12):1985-1996. PMC5482977, Fig. 1
Automatic matches of the figure's words to Homo sapiens gene names (unchecked): MFAP1, GLA, SIRPA, HPSE

Caption: Enzymes of the ubiquitylation cascade. The ubiquitylation reaction can be divided into three steps, each of which is catalyzed by a different class of enzyme. The first step is mediated by ubiquitin-activating enzymes (E1) that use the energy from hydrolyzing ATP (to AMP and PPi) to form a covalent thioester linkage with the C-terminus of ubiquitin (Ub). Ubiquitin is then passed on to a cysteine residue within the Ub-conjugating enzyme (E2). In the final step, the E2 forms a complex with an E3 ubiquitin ligase that coordinates the final transfer of ubiquitin (or preformed ubiquitin chains) onto the substrate protein. A depiction of the detailed mechanisms of how ubiquitin is transferred from the E2 to substrate proteins by different types of E3s can be found in . The type of ubiquitylation determines the outcome for the substrate protein (). The attachment of a single ubiquitin molecule (mono-ubiquitylation) typically affects the trafficking behavior or activity of the protein (; ), while the formation of linear or branched chains of ubiquitin consisting of two or more molecules (polyubiquitylation) alters processes such as signal transduction (K63-linked ubiquitin chains) (; ), protein half-life (K48-linked or branched ubiquitin chains) () or NF-κB signaling and protein trafficking (mixed linkages) (). Effects of the most common types of ubiquitylation on the substrate protein are listed in the white box. Reversal of the ubiquitylation reaction is catalyzed by a class of proteases called DUBs that remove ubiquitin or ubiquitin chains from substrate proteins. Bacterial effector proteins that target the ubiquitylation pathway by functioning as E3 ligases or DUBs are shown in the blue and pink box, respectively, and are detailed in Table S1.
